MNXR182081: quinone reductase

Reaction: NADH + ubiquinone-1 + H(+) = NAD(+) + ubiquinol-1
Mass and charge balanced.
Compounds:
- NADH (MNXM10; chebi:57945), C21H27N7O14P2, charge -2, SMILES NC(=O)C1=CN([C@@H]2O[C@H](COP(=O)([O-])OP(=O)([O-])OC[C@H]3O[C@@H](N4C=NC5=C4N=CN=C5N)[C@H](O)[C@@H]3O)[C@@H](O)[C@H]2O)C=CC1
- ubiquinone-1 (MNXM113802; chebi:46234), C14H18O4, charge 0, SMILES COC1=C(OC)C(=O)C(CC=C(C)C)=C(C)C1=O
- H(+) (MNXM1; mnx:PROTON), H, charge 1, SMILES [H+]
- NAD(+) (MNXM8; chebi:57540), C21H26N7O14P2, charge -1, SMILES NC(=O)C1=CC=C[N+]([C@@H]2O[C@H](COP(=O)([O-])OP(=O)([O-])OC[C@H]3O[C@@H](N4C=NC5=C4N=CN=C5N)[C@H](O)[C@@H]3O)[C@@H](O)[C@H]2O)=C1
- ubiquinol-1 (MNXM97022; chebi:177490), C14H20O4, charge 0, SMILES COC1=C(O)C(C)=C(CC=C(C)C)C(O)=C1OC
EC numbers: 1.6.5.2 (NAD(P)H dehydrogenase (quinone))

The same reaction in each source database:
- ModelSEED rxn36843 (quinone reductase; DT-diaphorase; NAD(P)H dehydrogenase; NAD(P)H dehydrogenase (quinone); NAD(P)H menadione reductase; NAD(P)H-quinone dehydrogenase; NAD(P)H-quinone oxidoreductase; NAD(P)H2 dehydrogenase (quinone); NAD(P)H: (quinone-acceptor)oxidoreductase; NAD(P)H: menadione oxidoreductase; NAD(P)H:(quinone-acceptor) oxidoreductase; NAD(P)H:quinone oxidoreductase; NADH-menadione reductase; NQO1; NQOR-RXN.c.metaexp.CPD0-1118_CPD0-2061_NAD_NADH; QR1; dehydrogenase, reduced nicotinamide adenine dinucleotide (phosphate, quinone); diaphorase; flavoprotein NAD(P)H-quinone reductase; menadione oxidoreductase; menadione reductase; naphthoquinone reductase; p-benzoquinone reductase; phylloquinone reductase; reduced NAD(P)H dehydrogenase; reduced nicotinamide-adenine dinucleotide (phosphate) dehydrogenase; viologen accepting pyridine nucleotide oxidoreductase; vitamin K reductase; vitamin-K reductase): NADH + H+ + ubiquinone-1 = NAD + ubiquinol(1)
- ModelSEED rxn36925 (quinone reductase; DT-diaphorase; NAD(P)H dehydrogenase; NAD(P)H dehydrogenase (quinone); NAD(P)H menadione reductase; NAD(P)H-quinone dehydrogenase; NAD(P)H-quinone oxidoreductase; NAD(P)H2 dehydrogenase (quinone); NAD(P)H: (quinone-acceptor)oxidoreductase; NAD(P)H: menadione oxidoreductase; NAD(P)H:(quinone-acceptor) oxidoreductase; NAD(P)H:quinone oxidoreductase; NADH-menadione reductase; NQO1; NQOR-RXN.d.metaexp.CPD0-1118_CPD0-2061_NAD_NADH; QR1; dehydrogenase, reduced nicotinamide adenine dinucleotide (phosphate, quinone); diaphorase; flavoprotein NAD(P)H-quinone reductase; menadione oxidoreductase; menadione reductase; naphthoquinone reductase; p-benzoquinone reductase; phylloquinone reductase; reduced NAD(P)H dehydrogenase; reduced nicotinamide-adenine dinucleotide (phosphate) dehydrogenase; viologen accepting pyridine nucleotide oxidoreductase; vitamin K reductase; vitamin-K reductase): NADH + H+ + ubiquinone-1 = NAD + ubiquinol(1)
